# EGF-overexpression to RAS-ERK signaling pathway
KEGG network element N00276, Homo sapiens
Type: Variant

[Definition]
EGF* -> EGFR -> GRB2 -> SOS -> RAS -> RAF -> MEK -> ERK

[Steps]
Step 1: EGF* activates EGFR.
Step 2: EGFR activates GRB2.
Step 3: GRB2 activates SOS (SOS1, SOS2).
Step 4: SOS activates RAS (HRAS, KRAS, NRAS).
Step 5: RAS activates RAF (ARAF, BRAF, RAF1).
Step 6: RAF activates MEK (MAP2K1, MAP2K2).
Step 7: MEK activates ERK (MAPK1, MAPK3).

[Variants]
- 1950v1 (EGF*)  EGF overexpression

[Genes]
- EGF; epidermal growth factor (GeneID 1950)
- EGFR; epidermal growth factor receptor (GeneID 1956)
- GRB2; growth factor receptor bound protein 2 (GeneID 2885)
- SOS1; SOS Ras/Rac guanine nucleotide exchange factor 1 (GeneID 6654)
- SOS2; SOS Ras/Rho guanine nucleotide exchange factor 2 (GeneID 6655)
- HRAS; HRas proto-oncogene, GTPase (GeneID 3265)
- KRAS; KRAS proto-oncogene, GTPase (GeneID 3845)
- NRAS; NRAS proto-oncogene, GTPase (GeneID 4893)
- ARAF; A-Raf proto-oncogene, serine/threonine kinase (GeneID 369)
- BRAF; B-Raf proto-oncogene, serine/threonine kinase (GeneID 673)
- RAF1; Raf-1 proto-oncogene, serine/threonine kinase (GeneID 5894)
- MAP2K1; mitogen-activated protein kinase kinase 1 (GeneID 5604)
- MAP2K2; mitogen-activated protein kinase kinase 2 (GeneID 5605)
- MAPK1; mitogen-activated protein kinase 1 (GeneID 5594)
- MAPK3; mitogen-activated protein kinase 3 (GeneID 5595)

[Network maps]
- Colorectal cancer (nt06260)
- ERK signaling (cancer) (nt06210)

[Pathways]
- Colorectal cancer (hsa05210)

[Diseases]
- Colorectal cancer (H00020)

[References]
- Wang D et al. The Crosstalk of PTGS2 and EGF Signaling Pathways in Colorectal Cancer. Cancers (Basel) 3:3894-908 (2011) doi:10.3390/cancers3043894
